Drug group: Antazoline
KEGG drug group DG01037

Class:
  Anti-allergic agent
  DG01557  Histamine receptor antagonist
  DG01482  Histamine receptor H1 antagonist

Members:
  D07458  Antazoline (INN)
  D02950  Antazoline phosphate (USP)
  D07459  Antazoline hydrochloride

Comment:
  ATC code: R01AC04 R06AX05
